Relations of Homo sapiens EIF5 in PhosphoSitePlus, through Pathway Commons

EIF5 has its phosphorylation controlled by CSNK2A1 [PMID 16227438, 17287340, 18452278, 18649047, 18669648, 18691976 and 27 more].